cis-cyclopropane-methoxy-meroacid-1-AMP (cpd16947) in ModelSEED biochemistry

formula C69H127N5O9P, charge -1, mass 1200.0

Formed in:
- AMP + 2 H+ + cis-cyclopropane-methoxy-meroacid-1-ACP <=> ACP + cis-cyclopropane-methoxy-meroacid-1-AMP (rxn13465)
Consumed in:
- H2O + carboxy hexacosanoyl-CoA + cis-cyclopropane-methoxy-meroacid-1-AMP <=> CoA + CO2 + AMP + cis-cyclopropane-methoxy-meroacid-1-mycolate (rxn13510)